An enzyme

[Reaction]
O-acylcarnitine + H2O = a fatty acid + L-carnitine

[Reactions in KEGG]
O-Acylcarnitine + H2O <=> Fatty acid + L-Carnitine (R01924)

[Substrates]
O-acylcarnitine; H2O

[Products]
fatty acid; L-carnitine

This enzyme is acylcarnitine hydrolase.
EC 3.1.1.28
Class: Hydrolases > Acting on ester bonds > Carboxylic-ester hydrolases
Systematic name: O-acylcarnitine acylhydrolase
Also called: high activity acylcarnitine hydrolase; HACH; carnitine ester hydrolase; palmitoylcarnitine hydrolase; palmitoyl-L-carnitine hydrolase; long-chain acyl-L-carnitine hydrolase; palmitoyl carnitine hydrolase

[Comment]
Acts on higher fatty acid (C6 to C18) esters of L-carnitine; highest activity is with O-decanoyl-L-carnitine.

[History]
EC 3.1.1.28 created 1972

[References]
Mahadevan S and Sauer F. Carnitine ester hydrolase of rat liver. J Biol Chem 244:4448-53 (1969) PMID:5806585
Mentlein R et al. Specificity of two different purified acylcarnitine hydrolases from rat liver, their identity with other carboxylesterases, and their possible function. Arch Biochem Biophys 240:801-10 (1985) PMID:4026306
